Pathway figure: KEGG pathway analysis showing the significantly regulated proteins in the complement and coagulation cascade
Paper: Comparison of Proteomic Analysis of Cerebrospinal Fluid From Neurological Patients With and Without Amyotrophic Lateral Sclerosis. Eleonora Sabetta, et al. J Neurochem. 2026 Jun 26;170(6). PMC13307639, F3
Text mining of the figure suggests these Homo sapiens genes: F10, F9, F11, F12, KLKB1, VWF, C2, C3, PROC, PROCR, THBD, APC, PLAT, PLAU, CFI, C4BPA, A2M, F13A1, CPB2, MBL2, CFB, CFD, CFHR1, CFH, CR1, CD69, CLU, CR2, ITGAX

Caption: KEGG pathway analysis showing the significantly regulated proteins in the complement and coagulation cascade. The upregulated proteins are shown in red, and the downregulated proteins are in green
